Clofibric Acid
Cyprinus carpio, Comparative Toxicogenomics Database, MeSH D002995

Clofibric Acid results in increased expression of mRNA:
- ABCB1, ABCC2, CYP2K19, CYP3A, GSTP1 (PMID 22559005)
